Organism: Prochlorococcus marinus (strain AS9601)

Sub-pathway: oxaloacetate from (S)-malate (quinone route)
Step 1 of 1: Probable malate:quinone oxidoreductase, gene mqo (A9601_04701), UniProt A2BPP7, EC 1.1.5.4
  (S)-malate + a quinone = a quinol + oxaloacetate [RHEA:46012]
  Cofactors: FAD
  Evidence for the pathway: by sequence model

Pathway: tricarboxylic acid cycle (carbohydrate metabolism) in Prochlorococcus marinus (strain AS9601).
